Organism: Synechococcus sp. (strain CC9605)

Member: Cobyric acid synthase, gene cobQ (Syncc9605_0766), UniProt Q3ALJ7
  Function: Catalyzes amidations at positions B, D, E, and G on adenosylcobyrinic A,C-diamide. NH(2) groups are provided by glutamine, and one molecule of ATP is hydrogenolyzed for each amidation.
  Evidence for the pathway: by sequence model

Sub-pathway: cob(II)yrinate a,c-diamide from sirohydrochlorin (anaerobic route)
Step 6 of 10: Cobalt-precorrin-5B C(1)-methyltransferase, gene cbiD (Syncc9605_0045), UniProt Q3ANK8, EC 2.1.1.195
  Co-precorrin-5B + S-adenosyl-L-methionine = Co-precorrin-6A + S-adenosyl-L-homocysteine [RHEA:26285]
  Evidence for the pathway: by sequence model

Pathway: adenosylcobalamin biosynthesis (cofactor biosynthesis) in Synechococcus sp. (strain CC9605).
